beta-D-Glc-(1->6)-beta-D-Glc-(1->4)-6-O-acetyl-beta-D-Glc-(1->4)-beta-D-Glc-(1->3)-alpha-D-Gal-diphosphoundecaprenol (cpd47254) in ModelSEED biochemistry

formula C87H142O33P2, charge -2, mass 1778.006; SMILES C/C=C(/C)CC/C=C(/C)CC/C=C(/C)CC/C=C(/C)CC/C=C(/C)CC/C=C(/C)CC/C=C(/C)CC/C=C(/C)CC/C=C(\C)CC/C=C(\C)CC/C=C(\C)COP(=O)([O-])OP(=O)([O-])O[C@H]1O[C@H](CO)[C@H](O)[C@H](O[C@@H]2O[C@H](CO)[C@@H](O[C@@H]3O[C@H](COC(C)=O)[C@@H](O[C@@H]4O[C@H](CO[C@@H]5O[C@H](CO)[C@@H](O)[C@H](O)[C@H]5O)[C@@H](O)[C@H](O)[C@H]4O)[C@H](O)[C@H]3O)[C@H](O)[C@H]2O)[C@H]1O; InChIKey ZMRWWFCOSIGFTO-QOQGLAALSA-L

Synonyms: (glucosyl)2-acetylglucosyl-glucosyl-galactosyl-diphosphoundecaprenol; beta-D-glucosyl-(1->6)-beta-D-glucosyl-(1->4)-6-O-acetyl-beta-D-glucosyl-(1->4)-beta-D-glucosyl-(1->3)-alpha-D-galactosyl-diphosphoundecaprenol

MetaCyc CPD-23227

Formed in:
- UDP-glucose + D-Glc-(1->4)-6-O-acetyl-beta-D-Glc-(1->4)-beta-D-Glc-(1->3)-alpha-D-Gal-PP-Und <=> UDP + H+ + beta-D-Glc-(1->6)-beta-D-Glc-(1->4)-6-O-acetyl-beta-D-Glc-(1->4)-beta-D-Glc-(1->3)-alpha-D-Gal-diphosphoundecaprenol (rxn57692)
Consumed in:
- UDP-glucose + beta-D-Glc-(1->6)-beta-D-Glc-(1->4)-6-O-acetyl-beta-D-Glc-(1->4)-beta-D-Glc-(1->3)-alpha-D-Gal-diphosphoundecaprenol <=> UDP + H+ + beta-D-Glc-(1->6)-beta-D-Glc-(1->6)-beta-D-Glc-(1->4)-6-O-acetyl-beta-D-Glc-(1->4)-beta-D-Glc-(1->3)-alpha-D-Gal-PP-Und (rxn59457)